# PTPRT
Organism: Homo sapiens
Protein name: Receptor-type tyrosine-protein phosphatase T

Ligands in cell-cell communication lists:
- DSCAM (Cell adhesion molecule DSCAM): listed by Cellinker (via LIANA), ICELLNET v2, NicheNet v2; Cell adhesion; PMID 32822567
- DSCAML1 (Cell adhesion molecule DSCAML1): listed by Cellinker (via LIANA), ICELLNET v2, NicheNet v2; Cell adhesion; PMID 32822567
- CD58 (Lymphocyte function-associated antigen 3): listed by Cellinker (via LIANA), NicheNet v2
- Glycine: listed by MetaLinksDB; metabolite binding; score 582
- Polyethylene glycol: listed by MetaLinksDB; metabolite binding; score 800
- Sodium: listed by MetaLinksDB; metabolite binding; score 800